Reaction: hexanoyl-CoA + 3 malonyl-CoA + 2 H(+) = 3 CO2 + 4 CoA + olivetolate
Mass and charge balanced.

The same reaction in each source database:
- ModelSEED: 2 H+ + 3 Malonyl-CoA + Hexanoyl-CoA = 4 CoA + 3 CO2 + 2,4-dihydroxy-6-pentylbenzoic acid

Names: RXN-7852.c
EC numbers: 2.3.1.-
Source identifiers: ModelSEED rxn24477
MetaNetX MNXR177017
